Organism: Homo sapiens
Source: HumanCyc (gene list; steps from MetaCyc)

Reactions in order:
1. an acetoacetyl-[acp] + NADPH + H+ => a (3R)-3-hydroxybutanoyl-[acp] + NADP+ (EC 1.1.1.100)
   enzyme: acetoacetyl-[acyl-carrier protein] reductase, encoded by CBR4 + HSD17B8; located in mitochondrial lumen, mitochondrion
2. a (3R)-3-hydroxybutanoyl-[acp] => H2O + a (2E)-but-2-enoyl-[acp] (EC 4.2.1.59)
   enzyme: (3R)-3-hydroxybutanoyl-[acp] dehydratase, encoded by HTD2; located in mitochondrion, nucleolus
3. a (2E)-but-2-enoyl-[acp] + NADPH + H+ => a butanoyl-[acp] + NADP+ (EC 1.3.1.39, 1.3.1.10)
   enzyme: (2E)-but-2-enoyl-[acp] reductase, encoded by MECR; located in mitochondrion, cytoplasm, nucleus
4. a butanoyl-[acp] + malonyl-CoA + H+ => a 3-oxohexanoyl-[acp] + CO2 + coenzyme A (EC 2.3.1.86)
   enzyme: 3-oxohexanoyl-[acyl-carrier-protein] synthase, encoded by OXSM; located in cytosol, mitochondrion
5. a 3-oxohexanoyl-[acp] + NADPH + H+ => a (3R)-3-hydroxyhexanoyl-[acp] + NADP+ (EC 1.1.1.100)
   enzyme: 3-oxotehexanoyl-[acyl-carrier protein] reductase, encoded by CBR4 + HSD17B8; located in mitochondrial lumen, mitochondrion
6. a (3R)-3-hydroxyhexanoyl-[acp] => a (2E)-hex-2-enoyl-[acp] + H2O (EC 4.2.1.59)
   enzyme: (3R)-3-hydroxyhexanoyl-[acp] dehydratase, encoded by HTD2; located in mitochondrion, nucleolus
7. a (2E)-hex-2-enoyl-[acp] + NADPH + H+ => a hexanoyl-[acp] + NADP+ (EC 1.3.1.39, 1.3.1.10)
   enzyme: (2E)-hex-2-enoyl-[acp] reductase, encoded by MECR; located in mitochondrion, cytoplasm, nucleus
8. a hexanoyl-[acp] + malonyl-CoA + H+ => a 3-oxooctanoyl-[acp] + CO2 + coenzyme A (EC 2.3.1.86)
   enzyme: 3-oxooctanoyl-[acyl-carrier-protein] synthase, encoded by OXSM; located in cytosol, mitochondrion
9. a 3-oxooctanoyl-[acp] + NADPH + H+ => a (3R)-3-hydroxyoctanoyl-[acp] + NADP+ (EC 1.1.1.100)
   enzyme: 3-oxooctanoyl-[acyl-carrier protein] reductase, encoded by CBR4 + HSD17B8; located in mitochondrial lumen, mitochondrion
10. a (3R)-3-hydroxyoctanoyl-[acp] => a (2E)-oct-2-enoyl-[acp] + H2O (EC 4.2.1.59)
   enzyme: (3R)-3-hydroxyoctanoyl-[acp] dehydratase, encoded by HTD2; located in mitochondrion, nucleolus
11. a (2E)-oct-2-enoyl-[acp] + NADPH + H+ => an octanoyl-[acp] + NADP+ (EC 1.3.1.39, 1.3.1.10)
   enzyme: (2E)-oct-2-enoyl-[acp] reductase, encoded by MECR; located in mitochondrion, cytoplasm, nucleus
12. an octanoyl-[acp] + malonyl-CoA + H+ => a 3-oxodecanoyl-[acp] + CO2 + coenzyme A (EC 2.3.1.86)
   enzyme: 3-oxodecanoyl-[acyl-carrier-protein] synthase, encoded by OXSM; located in cytosol, mitochondrion
13. a 3-oxodecanoyl-[acp] + NADPH + H+ => a (3R)-3-hydroxydecanoyl-[acp] + NADP+ (EC 1.1.1.100)
   enzyme: 3-oxodecanoyl-[acyl-carrier protein] reductase, encoded by CBR4 + HSD17B8; located in mitochondrial lumen, mitochondrion
14. a (3R)-3-hydroxydecanoyl-[acp] => a (2E)-dec-2-enoyl-[acp] + H2O (EC 4.2.1.59)
   enzyme: (3R)-3-hydroxydecanoyl-[acp] dehydratase, encoded by HTD2; located in mitochondrion, nucleolus
15. a (2E)-dec-2-enoyl-[acp] + NADPH + H+ => a decanoyl-[acp] + NADP+ (EC 1.3.1.104, 1.3.1.10, 1.3.1.39)
   enzyme: (2E)-dec-2-enoyl-[acp] reductase, encoded by MECR; located in mitochondrion, cytoplasm, nucleus
16. a decanoyl-[acp] + malonyl-CoA + H+ => a 3-oxododecanoyl-[acp] + CO2 + coenzyme A (EC 2.3.1.86)
   enzyme: 3-oxododecanoyl-[acyl-carrier-protein] synthase, encoded by OXSM; located in cytosol, mitochondrion
17. a 3-oxododecanoyl-[acp] + NADPH + H+ => a (3R)-3-hydroxydodecanoyl-[acp] + NADP+ (EC 1.1.1.100)
   enzyme: 3-oxododecanoyl-[acyl-carrier protein] reductase, encoded by CBR4 + HSD17B8; located in mitochondrial lumen, mitochondrion
18. a (3R)-3-hydroxydodecanoyl-[acp] => a (2E)-dodec-2-enoyl-[acp] + H2O (EC 4.2.1.59)
   enzyme: (3R)-3-hydroxydodecanoyl-[acp] dehydratase, encoded by HTD2; located in mitochondrion, nucleolus
19. a (2E)-dodec-2-enoyl-[acp] + NADPH + H+ => a dodecanoyl-[acp] + NADP+ (EC 1.3.1.104, 1.3.1.10, 1.3.1.39)
   enzyme: (2E)-dodec-2-enoyl-[acp] reductase, encoded by MECR; located in mitochondrion, cytoplasm, nucleus
20. a dodecanoyl-[acp] + malonyl-CoA + H+ => a 3-oxotetradecanoyl-[acp] + CO2 + coenzyme A (EC 2.3.1.86)
   enzyme: 3-oxotetradecanoyl-[acyl-carrier-protein] synthase, encoded by OXSM; located in cytosol, mitochondrion
21. a 3-oxotetradecanoyl-[acp] + NADPH + H+ => a (3R)-3-hydroxytetradecanoyl-[acp] + NADP+ (EC 1.1.1.100)
   enzyme: 3-oxotetradecanoyl-[acyl-carrier protein] reductase, encoded by CBR4 + HSD17B8; located in mitochondrial lumen, mitochondrion
22. a (3R)-3-hydroxytetradecanoyl-[acp] => a (2E)-tetradec-2-enoyl-[acp] + H2O (EC 4.2.1.59)
   enzyme: (3R)-3-hydroxytetradecanoyl-[acp] dehydratase, encoded by HTD2; located in mitochondrion, nucleolus
23. a (2E)-tetradec-2-enoyl-[acp] + NADPH + H+ => a myristoyl-[acp] + NADP+ (EC 1.3.1.104, 1.3.1.10, 1.3.1.39)
   enzyme: (2E)-tetradec-2-enoyl-[acp] reductase, encoded by MECR; located in mitochondrion, cytoplasm, nucleus
24. a myristoyl-[acp] + H2O => a soluble [acyl-carrier protein] + tetradecanoate + H+ (EC 3.1.2.14; location: plastid stroma, cytosol)
25. a dodecanoyl-[acp] + H2O => a soluble [acyl-carrier protein] + laurate + H+ (EC 3.1.2.21)
   follows step 19

Genes (7): CBR4, HSD17B8, HTD2, MECR, OXSM, NDUFAB1, OLAH

Pathway name: myristate biosynthesis (mitochondria)

Identifier: PWY66-430
Synonyms: myristic acid biosynthesis (mitochondria); myristate biosynthesis (mitochondria); fatty acid biosynthesis (type II fatty acid synthase); fatty acid biosynthesis (mitochondria)
Pathway class: Fatty Acid Biosynthesis
Linked pathways: an octanoyl-[acp] -> lipoate biosynthesis and incorporation I
Expected taxonomic range: Eukaryota
